Subunit: SLC29A1
Organism: Homo sapiens

Complexes listed under this subunit:
SLC29A1 x2 [PDB; PDB:6ob6]